Selenocysteinyl-tRNA(Sec) biosynthesis in Desulfitobacterium hafniense (strain DSM 10664 / DCB-2)

Class: Aminoacyl-tRNA biosynthesis

Sub-pathway: L-seryl-tRNA(Sec) from L-serine and tRNA(Sec)
Step 1 of 1: Serine--tRNA ligase, gene serS (Dhaf_0008), UniProt B8FXX3, EC 6.1.1.11
  tRNA(Ser) + L-serine + ATP = L-seryl-tRNA(Ser) + AMP + diphosphate + H(+) [RHEA:12292]
  tRNA(Sec) + L-serine + ATP = L-seryl-tRNA(Sec) + AMP + diphosphate + H(+) [RHEA:42580]
  Location: Cytoplasm
  Function: Catalyzes the attachment of serine to tRNA(Ser). Is also able to aminoacylate tRNA(Sec) with serine, to form the misacylated tRNA L-seryl-tRNA(Sec), which will be further converted into selenocysteinyl-tRNA(Sec).
  Evidence for the pathway: by sequence model
